Pathway: glycogen biosynthesis
Organism: Synechocystis sp. (strain ATCC 27184 / PCC 6803 / Kazusa)

Class: Glycan biosynthesis

Member: Glycogen synthase 1, gene glgA1 (sll0945), UniProt P74521, EC 2.4.1.21
  [(1->4)-alpha-D-glucosyl](n) + ADP-alpha-D-glucose = [(1->4)-alpha-D-glucosyl](n+1) + ADP + H(+) [RHEA:18189]
Member: Probable glycogen synthase 2, gene glgA2 (sll1393), UniProt P72623, EC 2.4.1.21
  [(1->4)-alpha-D-glucosyl](n) + ADP-alpha-D-glucose = [(1->4)-alpha-D-glucosyl](n+1) + ADP + H(+) [RHEA:18189]
Member: 1,4-alpha-glucan branching enzyme GlgB, gene glgB (sll0158), UniProt P52981, EC 2.4.1.18
  Transfers a segment of a (1->4)-alpha-D-glucan chain to a primary hydroxy group in a similar glucan chain.
  Function: Catalyzes the formation of the alpha-1,6-glucosidic linkages in glycogen by scission of a 1,4-alpha-linked oligosaccharide from growing alpha-1,4-glucan chains and the subsequent attachment of the oligosaccharide to the alpha-1,6 position.
Member: Glucose-1-phosphate adenylyltransferase, gene glgC (slr1176), UniProt P52415, EC 2.7.7.27
  alpha-D-glucose 1-phosphate + ATP + H(+) = ADP-alpha-D-glucose + diphosphate [RHEA:12120]
  Function: Involved in the biosynthesis of ADP-glucose, a building block required for the elongation reactions to produce glycogen. Catalyzes the reaction between ATP and alpha-D-glucose 1-phosphate (G1P) to produce pyrophosphate and ADP-Glc.
  Evidence for the pathway: by sequence model
